lptFG
Escherichia coli K-12 MG1655, RegulonDB 14.5

Location: 4486218-4488400, forward strand
Promoter sequences: the transcription start is the capital letter

Genes in order:
1. lptF (b4261): lipopolysaccharide transport system protein LptF
2. lptG (b4262): lipopolysaccharide transport system protein LptG

Transcription units:
- lptF, lptG. Weak evidence, PMID 35397010.
